Organism: Rattus norvegicus (Rat)

Member: Beta-1,4 N-acetylgalactosaminyltransferase 1, gene B4galnt1, UniProt Q10468, EC 2.4.1.92, 2.4.1.-
  a ganglioside GM3 (d18:1(4E)) + UDP-N-acetyl-alpha-D-galactosamine => a ganglioside GM2 (d18:1(4E)) + UDP + H(+) [RHEA:12588] PMID:3140234, PMID:7980468
  a ganglioside GD3 (d18:1(4E)) + UDP-N-acetyl-alpha-D-galactosamine => a ganglioside GD2 (d18:1(4E)) + UDP + H(+) [RHEA:41816] PMID:7980468
  a ganglioside GM3 + UDP-N-acetyl-alpha-D-galactosamine => a ganglioside GM2 + UDP + H(+) [RHEA:43268] PMID:1606358, PMID:7980468
  a ganglioside GD3 + UDP-N-acetyl-alpha-D-galactosamine => a ganglioside GD2 + UDP + H(+) [RHEA:43272] PMID:7980468
  a ganglioside GD1a + UDP-N-acetyl-alpha-D-galactosamine => a ganglioside GalNAc-GD1a + UDP + H(+) [RHEA:43276] PMID:7980468
  a ganglioside GT3 (d18:1(4E)) + UDP-N-acetyl-alpha-D-galactosamine => a ganglioside GT2 (d18:1(4E)) + UDP + H(+) [RHEA:47580] PMID:1606358
  a beta-D-Gal-(1->4)-beta-D-Glc-(1<->1)-Cer(d18:1(4E)) + UDP-N-acetyl-alpha-D-galactosamine => a ganglioside GA2 (d18:1(4E)) + UDP + H(+) [RHEA:47564] PMID:3140234
  a neolactoside IV(3)-alpha-NeuGc-nLc4Cer + UDP-N-acetyl-alpha-D-galactosamine => a neolactoside IV(4)-beta-GalNAc-IV(3)-alpha-NeuGc-nLc4Cer + UDP + H(+) [RHEA:43300] PMID:7980468
  Location: Golgi apparatus membrane; Single-pass type II membrane protein
  Function: Involved in the biosynthesis of gangliosides GM2, GD2, GT2 and GA2 from GM3, GD3, GT3 and GA3, respectively.
  Evidence for the pathway: experimental (PMID:1606358, PMID:3140234, PMID:7980468)
Member: Beta-1,4-galactosyltransferase 6, gene B4galt6, UniProt O88419, EC 2.4.1.-, 2.4.1.274
  a beta-D-glucosyl-(1<->1')-N-acylsphing-4-enine + UDP-alpha-D-galactose => a beta-D-Gal-(1->4)-beta-D-Glc-(1<->1)-Cer(d18:1(4E)) + UDP + H(+) [RHEA:31495] PMID:9593693
  Cofactors: Mn(2+), Mg(2+), Ca(2+)
  Regulation: Inhibited by EDTA.
  Location: Golgi apparatus, Golgi stack membrane; Single-pass type II membrane protein
Member: Phosphatidylcholine:ceramide cholinephosphotransferase 1, gene Sgms1, UniProt Q7TSX5, EC 2.7.8.27, 2.7.8.48, 3.1.4.3, 3.1.4.62
  an N-acylsphing-4-enine + a 1,2-diacyl-sn-glycero-3-phosphocholine <=> a sphingomyelin + a 1,2-diacyl-sn-glycerol [RHEA:18765]
  1-(9Z-octadecenoyl)-2-acyl-sn-3-glycerol + a sphingomyelin <=> a 1-(9Z-octadecenoyl)-2-acyl-sn-glycero-3-phosphocholine + an N-acylsphing-4-enine [RHEA:43320]
  N-hexadecanoylsphinganine + a 1,2-diacyl-sn-glycero-3-phosphocholine <=> N-hexadecanoyl-sphinganine-1-phosphocholine + a 1,2-diacyl-sn-glycerol [RHEA:41796]
  N-hexadecanoyl-(4R)-hydroxysphinganine + a 1,2-diacyl-sn-glycero-3-phosphocholine <=> N-hexadecanoyl-(4R)-hydroxysphinganine-phosphocholine + a 1,2-diacyl-sn-glycerol [RHEA:42140]
  a 1,2-diacyl-sn-glycero-3-phosphocholine + H2O => phosphocholine + a 1,2-diacyl-sn-glycerol + H(+) [RHEA:10604]
  a 1,2-diacyl-sn-glycero-3-phosphoethanolamine + H2O => phosphoethanolamine + a 1,2-diacyl-sn-glycerol + H(+) [RHEA:78951]
  an N-acylsphing-4-enine + a 1,2-diacyl-sn-glycero-3-phosphoethanolamine => an N-acylsphing-4-enine 1-phosphoethanolamine + a 1,2-diacyl-sn-glycerol [RHEA:36079]
  1,2-diacyl-glycero-3-phosphocholine + an N-acylsphing-4-enine => a sphingomyelin + a 1,2-diacylglycerol [RHEA:41460]
  1-hexadecanoyl-2-(9Z-octadecenoyl)-sn-glycero-3-phosphocholine + H2O => 1-hexadecanoyl-2-(9Z-octadecenoyl)-sn-glycerol + phosphocholine + H(+) [RHEA:78939]
  1,2-di-(9Z-octadecenoyl)-sn-glycero-3-phosphocholine + H2O => 1,2-di-(9Z-octadecenoyl)-sn-glycerol + phosphocholine + H(+) [RHEA:78947]
  1-hexadecanoyl-2-(9Z-octadecenoyl)-sn-glycero-3-phosphoethanolamine + H2O => 1-hexadecanoyl-2-(9Z-octadecenoyl)-sn-glycerol + phosphoethanolamine + H(+) [RHEA:86395]
  Location: Golgi apparatus membrane; Multi-pass membrane protein
  Evidence for the pathway: by similarity
Member: Phosphatidylcholine:ceramide cholinephosphotransferase 2, gene Sgms2, UniProt Q4JM44, EC 2.7.8.27, 2.7.8.48, 3.1.4.3, 3.1.4.62
  an N-acylsphing-4-enine + a 1,2-diacyl-sn-glycero-3-phosphocholine <=> a sphingomyelin + a 1,2-diacyl-sn-glycerol [RHEA:18765]
  an N-acylsphinganine + a 1,2-diacyl-sn-glycero-3-phosphocholine <=> an N-acylsphinganine-1-phosphocholine + a 1,2-diacyl-sn-glycerol [RHEA:44620]
  an N-acyl-(4R)-4-hydroxysphinganine + a 1,2-diacyl-sn-glycero-3-phosphocholine <=> an N-acyl-(4R)-4-hydroxysphinganine-phosphocholine + a 1,2-diacyl-sn-glycerol [RHEA:42152]
  an N-acylsphinganine + a 1,2-diacyl-sn-glycero-3-phosphoethanolamine => an N-acylsphinganine-1-phosphoethanolamine + a 1,2-diacyl-sn-glycerol [RHEA:42136]
  an N-acyl-(4R)-4-hydroxysphinganine + a 1,2-diacyl-sn-glycero-3-phosphoethanolamine => an N-acyl-(4R)-4-hydroxysphinganine-1-phosphoethanolamine + a 1,2-diacyl-sn-glycerol [RHEA:42148]
  1,2-dihexadecanoyl-sn-glycero-3-phosphocholine + an N-acylsphing-4-enine <=> 1,2-dihexadecanoyl-sn-glycerol + a sphingomyelin [RHEA:43324]
  1-(9Z-octadecenoyl)-2-acyl-sn-3-glycerol + a sphingomyelin <=> a 1-(9Z-octadecenoyl)-2-acyl-sn-glycero-3-phosphocholine + an N-acylsphing-4-enine [RHEA:43320]
  N-hexadecanoylsphinganine + a 1,2-diacyl-sn-glycero-3-phosphocholine <=> N-hexadecanoyl-sphinganine-1-phosphocholine + a 1,2-diacyl-sn-glycerol [RHEA:41796]
  N-hexadecanoyl-(4R)-hydroxysphinganine + a 1,2-diacyl-sn-glycero-3-phosphocholine <=> N-hexadecanoyl-(4R)-hydroxysphinganine-phosphocholine + a 1,2-diacyl-sn-glycerol [RHEA:42140]
  N-hexadecanoylsphinganine + a 1,2-diacyl-sn-glycero-3-phosphoethanolamine => N-hexadecanoyl-sphinganine-1-phosphoethanolamine + a 1,2-diacyl-sn-glycerol [RHEA:42128]
  N-hexadecanoyl-(4R)-hydroxysphinganine + a 1,2-diacyl-sn-glycero-3-phosphoethanolamine => N-hexadecanoyl-(4R)-hydroxysphinganine-1-phosphoethanolamine + a 1,2-diacyl-sn-glycerol [RHEA:42144]
  a 1,2-diacyl-sn-glycero-3-phosphoethanolamine + H2O => phosphoethanolamine + a 1,2-diacyl-sn-glycerol + H(+) [RHEA:78951]
  a 1,2-diacyl-sn-glycero-3-phosphocholine + H2O => phosphocholine + a 1,2-diacyl-sn-glycerol + H(+) [RHEA:10604]
  an N-acylsphing-4-enine + a 1,2-diacyl-sn-glycero-3-phosphoethanolamine => an N-acylsphing-4-enine 1-phosphoethanolamine + a 1,2-diacyl-sn-glycerol [RHEA:36079]
  1,2-diacyl-glycero-3-phosphocholine + an N-acylsphing-4-enine => a sphingomyelin + a 1,2-diacylglycerol [RHEA:41460]
  an N-acyl-sphingoid base + a 1,2-diacyl-sn-glycero-3-phosphocholine => an N-(acyl)-sphingosylphosphocholine + a 1,2-diacyl-sn-glycerol [RHEA:81451]
  1,2-dihexadecanoyl-sn-glycero-3-phosphocholine + H2O => 1,2-dihexadecanoyl-sn-glycerol + phosphocholine + H(+) [RHEA:45304]
  1-hexadecanoyl-2-(9Z-octadecenoyl)-sn-glycero-3-phosphocholine + H2O => 1-hexadecanoyl-2-(9Z-octadecenoyl)-sn-glycerol + phosphocholine + H(+) [RHEA:78939]
  1,2-di-(9Z-octadecenoyl)-sn-glycero-3-phosphocholine + H2O => 1,2-di-(9Z-octadecenoyl)-sn-glycerol + phosphocholine + H(+) [RHEA:78947]
  1-hexadecanoyl-2-(9Z-octadecenoyl)-sn-glycero-3-phosphoethanolamine + H2O => 1-hexadecanoyl-2-(9Z-octadecenoyl)-sn-glycerol + phosphoethanolamine + H(+) [RHEA:86395]
  1,2-di-(9Z-octadecenoyl)-sn-glycero-3-phosphoethanolamine + H2O => phosphoethanolamine + 1,2-di-(9Z-octadecenoyl)-sn-glycerol + H(+) [RHEA:78955]
  Location: Cell membrane; Multi-pass membrane protein. Golgi apparatus membrane; Multi-pass membrane protein
  Function: Sphingomyelin synthase that primarily contributes to sphingomyelin synthesis and homeostasis at the plasma membrane. Catalyzes the reversible transfer of phosphocholine moiety in sphingomyelin biosynthesis: in the forward reaction transfers phosphocholine head group of phosphatidylcholine (PC) on to ceramide (CER) to form ceramide phosphocholine (sphingomyelin, SM) and diacylglycerol (DAG) as by-product, and in the reverse reaction transfers phosphocholine from SM to DAG to form PC and CER. The direction of the reaction appears to depend on the levels of CER and DAG in the plasma membrane (By similarity). Does not use free phosphorylcholine or CDP-choline as donors (By similarity). Can also transfer phosphoethanolamine head group of phosphatidylethanolamine (PE) on to ceramide (CER) to form ceramide phosphoethanolamine (CPE) (By similarity). Also hydrolyzes phosphatidylcholine and phosphatidylethanolamine to form diacylglycerol together with phosphocholine and phosphoethanolamine, respectively (By similarity). Regulates receptor-mediated signal transduction via mitogenic DAG and pro-apoptotic CER, as well as via SM, a structural component of membrane rafts that serve as platforms for signal transduction and protein sorting (By similarity). To a lesser extent, plays a role in secretory transport via regulation of DAG pool at the Golgi apparatus and its downstream effects on PRKD1 (PubMed:21980337). Required for normal bone matrix mineralization (By similarity).
  Evidence for the pathway: by similarity

Pathway: Sphingolipid metabolism in Rattus norvegicus (Rat).
